Operon: lexA-dinF
Species: Escherichia coli K-12 MG1655
Database: RegulonDB 14.5
Location: 4257115-4259121, forward strand
Promoter sequences: the transcription start is the capital letter

Genes in order:
1. lexA (b4043): DNA-binding transcriptional repressor LexA
2. dinF (b4044): DNA damage-inducible protein F

Transcription units:
- lexA, dinF, from promoter lexAp (sigma70), start -28 from lexA, sequence ctctggtttattgtgcagtttatggttccaaaatcgccttttgctgtatatactcacagcAtaactgtatatacacccagg; repressed by LexA. Strong evidence, PMID 6298183, 34849799, 7027256, 32817380, 8057377, 7027255.
